INSR (Homo sapiens): relations recorded in INOH
These relations were computed from reaction records, so a cited paper may support only one of the underlying steps. Where INOH names a whole class, such as kinases, every member is listed, tested or not.

INSR changes the state of AKT1 [PMID 8524413, 8617294, 8978681, 9065430, 9108028, 9109420 and 15 more]; AKT2 [PMID 8524413, 8978681, 9065430, 9109420, 12147684, 13678960 and 2 more]; AKT3 [PMID 13678960, 15996891, 16303314].
INSR controls phosphorylation of AKT1 [PMID 8524413, 8617294, 8978681, 9065430, 9108028, 9109420 and 14 more]; AKT2 [PMID 8524413, 8978681, 9065430, 9109420, 12147684, 15996891 and 1 more]; AKT3 [PMID 15996891, 16303314].